Relations of Homo sapiens SPZ1 in Comparative Toxicogenomics Database, through Pathway Commons

SPZ1 is affected by 5-aza-2'-deoxycytidine [PMID 16367923]; aflatoxin B1 [PMID 27153756]; benzo[a]pyrene [PMID 22316170]; cadmium atom [PMID 24376830].